Regulon: FMN regulon
Species: Clostridium sp. L2-50
Database: RegPrecise 3
Biological process: Riboflavin biosynthesis
Effector: Flavin mononucleotide
Regulator family: RF00050
Regulog: FMN - Clostridiaceae
Regulator type: RNA regulatory element
Size: 3 genes in 1 operons
Method: comparative genomics reconstruction; positions are relative to the first gene's start codon

Regulated operons:
- ribE-ribBA-ribH. Element: TTGAAGTCTTCAGGG... at -457 (score 105.8). Genes: ribE (CLOL250_02833): Riboflavin synthase alpha chain (EC 2.5.1.9); ribBA (CLOL250_02832): 3,4-dihydroxy-2-butanone 4-phosphate synthase / GTP cyclohydrolase II (EC 3.5.4.25); ribH (CLOL250_02831): 6,7-dimethyl-8-ribityllumazine synthase (EC 2.5.1.9).
